MNXR168557: reaction in the MetaNetX namespace

Reaction: all-trans-retinol (MNXM1363773) + a triacylglycerol (MNXM732992) = an all-trans-retinyl ester (MNXM728433) + a diacylglycerol (MNXM738567)
Not balanced or not checked.
Compounds:
- all-trans-retinol (MNXM1363773; chebi:17336), C20H30O, charge 0, SMILES CC1=C(/C=C/C(C)=C/C=C/C(C)=C/CO)C(C)(C)CCC1
- a triacylglycerol (MNXM732992; chebi:17855), C6H5O6*3, charge 0, SMILES [*]C(=O)OCC(COC([*])=O)OC([*])=O
- an all-trans-retinyl ester (MNXM728433; chebi:63410), C21H29O2*, charge 0, SMILES [*]C(=O)OC/C=C(C)/C=C/C=C(C)/C=C/C1=C(C)CCCC1(C)C
- a diacylglycerol (MNXM738567; chebi:18035), C3H5O3*3, charge 0, SMILES [*]OCC(CO[*])O[*]

The same reaction in each source database:
- Rhea 44676: a triacylglycerol + all-trans-retinol = an all-trans-retinyl ester + a diacylglycerol
